MNXR132219: tryptase

Reaction: D-Pro-Phe-Arg + 4-nitroaniline = D-Pro-Phe-Arg-p-nitroanilide + H2O
Not balanced or not checked.
EC numbers: 3.4.21.59 (tryptase)

The same reaction in each source database:
- SABIO-RK 13665: H2O + D-Pro-Phe-Arg-p-nitroanilide = 4-Nitroaniline + D-Pro-Phe-Arg
